A drug

## Properties
  Formula: C16H22N4O. HCl
  Exact mass: 322.1560
  Mol weight: 322.83

## Efficacy
  Antiallergic, H1 receptor antagonist

## Targets
  HRH1

## Pathways of the targets
  Calcium signaling pathway (hsa04020)
  Neuroactive ligand-receptor interaction (hsa04080)

## Interactions
  Drug interaction

## Class
  Anti-allergic agent
  DG01557  Histamine receptor antagonist
  DG01482  Histamine receptor H1 antagonist

The drug described above: Thonzylamine hydrochloride (JAN/USAN)
KEGG drug D01801
Also called: Super anahist (TN)

## Classification
  Anatomical Therapeutic Chemical (ATC) classification > D DERMATOLOGICALS > D04 ANTIPRURITICS, INCL. ANTIHISTAMINES, ANESTHETICS, ETC. > D04A ANTIPRURITICS, INCL. ANTIHISTAMINES, ANESTHETICS, ETC. > D04AA Antihistamines for topical use > D04AA01 Thonzylamine
  Anatomical Therapeutic Chemical (ATC) classification > R RESPIRATORY SYSTEM > R01 NASAL PREPARATIONS > R01A DECONGESTANTS AND OTHER NASAL PREPARATIONS FOR TOPICAL USE > R01AC Antiallergic agents, excl. corticosteroids > R01AC06 Thonzylamine
  Anatomical Therapeutic Chemical (ATC) classification > R RESPIRATORY SYSTEM > R06 ANTIHISTAMINES FOR SYSTEMIC USE > R06A ANTIHISTAMINES FOR SYSTEMIC USE > R06AC Substituted ethylene diamines > R06AC06 Thonzylamine
  Risk category of Japanese OTC drugs > Second-class OTC drugs > Inorganic and organic chemicals > Thonzylamine
  Drug groups > Anti-allergic agent > DG01557  Histamine receptor antagonist > DG01482  Histamine receptor H1 antagonist > DG00381  Thonzylamine
  Target-based classification of drugs > G Protein-coupled receptors > Rhodopsin family > Histamine > HRH1

## Comment
  Phenbenzamine derivative
  ATC code: D04AA01 R01AC06 R06AC06
  Chemical structure group: DG00381

## Cross-references
  CAS: 63-56-9
  PubChem: 7848863
  LigandBox: D01801
  NIKKAJI: J252.887H
